hsa-miR-4297
Homo sapiens, miRTarBase

Content: experimentally tested microRNA to target interactions; genes are those of the organism named

Weak evidence from HITS-CLIP, PMID 19536157 (18):
- PTPRT (protein tyrosine phosphatase receptor type T)
- SLC39A11 (solute carrier family 39 member 11)
- PLEKHM2 (pleckstrin homology and RUN domain containing M2)
- FLVCR1 (FLVCR choline and heme transporter 1)
- ZFP36L1 (ZFP36 like 1 zinc finger CCCH-type)
- STUM (stum, mechanosensory transduction mediator homolog)
- MBOAT2 (membrane bound glycerophospholipid O-acyltransferase 2)
- F2RL1 (F2R like trypsin receptor 1)
- MRPS15 (mitochondrial ribosomal protein S15)
- CDH5 (cadherin 5)
- DPYSL3 (dihydropyrimidinase like 3)
- ALDH5A1 (aldehyde dehydrogenase 5 family member A1)
- THSD7A (thrombospondin type 1 domain containing 7A)
- DNAAF9 (dynein axonemal assembly factor 9)
- TTC33 (tetratricopeptide repeat domain 33)
- TNFRSF8 (TNF receptor superfamily member 8)
- VTI1A (vesicle transport through interaction with t-SNAREs 1A)
- ARHGEF37 (Rho guanine nucleotide exchange factor 37)

Weak evidence from HITS-CLIP, PMID 23313552 (1):
LMNB1

Weak evidence from HITS-CLIP, PMID 23824327 (38):
SYNPO2L, LYPLA1, TAPBP, NPRL3, H2AC12, LACTB, POLA2, CHST6, GRIN2B, ZBTB40, ERGIC1, NWD1, IP6K1, SUCLG2, MLXIP, MIPOL1, SPINT3, RALY, ZNF566, LRRC27, MGRN1, LSAMP, BIRC5, TNFRSF10A, MMAB,
BARHL2, GATAD1, RAB19, STXBP2, LMX1B, BPNT1, USP14, PITPNM3, LATS1, ATXN7L3, SRARP, SYNJ2BP, POU3F2

Weak evidence from HITS-CLIP, PMID 27418678 (3):
MATCAP1, NRG2, PHETA1

Weak evidence from PAR-CLIP, PMID 20371350 (2):
- UBE3C (ubiquitin protein ligase E3C)
- PAIP2 (poly(A) binding protein interacting protein 2)

Weak evidence from PAR-CLIP, PMID 21572407 (3):
MAPK1, PPP6R1, SZRD1

Weak evidence from PAR-CLIP, PMID 22012620 (2):
GPR180 PHF5A

Weak evidence from PAR-CLIP, PMID 22100165 (1):
SCRN1

Weak evidence from PAR-CLIP, PMID 22291592 (1):
JMJD1C

Weak evidence from PAR-CLIP, PMID 23446348 (3):
- NEK8 (NIMA related kinase 8)
- QRFPR (pyroglutamylated RFamide peptide receptor)
- VHL (von Hippel-Lindau tumor suppressor)

Weak evidence from PAR-CLIP, PMID 23592263 (3):
AUTS8, TPM3, HES4

Weak evidence from PAR-CLIP, PMID 24398324 (1):
TLK1

Weak evidence from PAR-CLIP, PMID 26701625 (3):
CARM1, HMGA1, LGALS3BP

Weak evidence from PAR-CLIP, PMID 27292025 (6):
METTL2B LSM4 MDH2 PROSER3 RNF126 TXNL4A
